Shh, sonic hedgehog (Rattus norvegicus)

Lipid-related gene in the LIPID MAPS Proteome Database (LMP012598). Gene ID 29499. UniProt Q63673.

Map Location: 4q11
Summary: plays a role in neurogenesis; regulates proliferation of adult hippocampal neural stem cells [RGD, Feb 2006]
Function: Intercellular signal essential for a variety of patterning events during development: signal produced by the notochord that induces ventral cell fate in the neural tube and somites, and the polarizing signal for patterning of the anterior- posterior axis of the developing limb bud. Displays both floor plate- and motor neuron-inducing activity. The threshold concentration of N-product required for motor neuron induction is 5-fold lower than that required for floor plate induction. Activates the transcription of target genes by interacting with its receptor PTCH1 to prevent normal inhibition by PTCH1 on the constitutive signaling activity of SMO (By similarity)
Ptm: Cholesterylation is required for N-product targeting to lipid rafts and multimerization
Ptm: N-palmitoylation of Cys-25 by HHAT is required for N-product multimerization and full activity
Ptm: The C-terminal domain displays an autoproteolysis activity and a cholesterol transferase activity. Both activities result in the cleavage of the full-length protein and covalent attachment of a cholesterol moiety to the C-terminal of the newly generated N- terminal fragment (N-product). The N-product is the active species in both local and long-range signaling, whereas the C-product has no signaling activity.
Similarity: Belongs to the hedgehog family
Subcellular Location: Sonic hedgehog protein C-product: Secreted, extracellular space. Note=The C-terminal peptide diffuses from the cell.
Subcellular Location: Sonic hedgehog protein N-product: Cell membrane; Lipid-anchor. Note=The N-product either remains associated with lipid rafts at the cell surface, or forms freely diffusible active multimers with its hydrophobic lipid-modified N- and C-termini buried inside.
Subunit: Interacts with HHATL/GUP1 which negatively regulates HHAT-mediated palmitoylation of the SHH N-terminus. Interacts with BOC and CDON. Interacts with HHIP (By similarity). N-product is active as a multimer
Tissue Specificity: Expressed in the node, notochord, floor plate, and posterior limb bud mesenchyme.
KEGG pathways: Basal cell carcinoma; Hedgehog signaling pathway; Pathways in cancer
Reactome pathways: Class B/2 (Secretin family receptors); Disease; GPCR ligand binding; Hedgehog ligand biogenesis; Hh ligand biogenesis disease; Processing-defective Hh variants abrogate ligand secretion; Release of Hh-Np from the secreting cell; Signaling by GPCR; Signaling by Hedgehog; Signal Transduction
GO function: calcium ion binding (ISS); laminin-1 binding (ISS); peptidase activity (IEA); receptor binding (TAS); zinc ion binding (ISS)
GO process: androgen metabolic process (ISS); apoptotic signaling pathway (ISS); axon guidance (ISS); branching involved in ureteric bud morphogenesis (ISS); branching morphogenesis of an epithelial tube (ISS); CD4-positive or CD8-positive, alpha-beta T cell lineage commitment (ISS); cell-cell signaling (ISS); cell development (ISS); cell fate specification (ISS); central nervous system development (ISS); cerebellar granule cell precursor proliferation (ISS); digestive tract mesoderm development (IDA); dorsal/ventral pattern formation (ISS); embryo development (ISS); embryonic digit morphogenesis (ISS); embryonic limb morphogenesis (ISS); epithelial tube branching involved in lung morphogenesis (IEP); forebrain development (ISS); fungiform papilla development (IMP); fungiform papilla formation (IMP); fungiform papilla morphogenesis (IMP); heart development (ISS); hindbrain development (ISS); intein-mediated protein splicing (IEA); lung development (ISS); lymphoid progenitor cell differentiation (ISS); male genitalia development (ISS); male genitalia morphogenesis (IMP); metanephric mesenchymal cell proliferation involved in metanephros development (ISS); metanephros development (ISS); midbrain development (ISS); negative regulation of apoptotic process (IMP); negative regulation of cell differentiation (ISS); negative regulation of cell migration (ISS); negative regulation of kidney smooth muscle cell differentiation (ISS); negative regulation of ureter smooth muscle cell differentiation (ISS); negative thymic T cell selection (ISS); neural crest cell migration (ISS); neural tube formation (IMP); neuroblast proliferation (ISS); neuron fate commitment (ISS); patterning of blood vessels (ISS); pattern specification process (ISS); polarity specification of anterior/posterior axis (ISS); positive regulation of alpha-beta T cell differentiation (ISS); positive regulation of cell proliferation (ISS); positive regulation of immature T cell proliferation in thymus (ISS); positive regulation of kidney smooth muscle cell differentiation (ISS); positive regulation of mesenchymal cell proliferation involved in ureter development (ISS); positive regulation of neuroblast proliferation (IDA); positive regulation of neuron differentiation (IMP); positive regulation of oligodendrocyte progenitor proliferation (IDA); positive regulation of penile erection (IMP); positive regulation of photoreceptor cell differentiation (IDA); positive regulation of smoothened signaling pathway (ISS); positive regulation of T cell differentiation in thymus (ISS); positive regulation of transcription, DNA-templated (ISS); positive regulation of ureter smooth muscle cell differentiation (ISS); positive thymic T cell selection (ISS); prostate gland development (ISS); regulation of cell proliferation (ISS); regulation of epithelial cell differentiation (IEP); regulation of proteolysis (ISS); response to axon injury (IMP); response to estradiol (IEP); response to ethanol (IDA); response to hypoxia (IEP); response to organonitrogen compound (IEP); response to retinoic acid (IEP); smoothened signaling pathway (ISS); spinal cord dorsal/ventral patterning (IDA); stem cell development (ISS); T cell differentiation in thymus (ISS); telencephalon regionalization (IMP); thymus development (ISS); tongue development (IMP); tongue morphogenesis (IMP); vasculogenesis (ISS); ventral spinal cord interneuron specification (IDA)
GO component: axon (IDA); cell surface (ISS); dendrite (IDA); endoplasmic reticulum (IDA); extracellular space (ISS); Golgi apparatus (IDA); membrane raft (ISS); neuronal cell body (IDA); plasma membrane (IEA); transport vesicle (IDA)
Domains: Hedgehog protein; Hedgehog protein, Hint domain; Hedgehog signalling/DD-peptidase zinc-binding domain; Hedgehog, N-terminal signalling domain; Hedgehog/Intein (Hint) domain; Hint domain C-terminal; Hint domain N-terminal; Intein splice site